yeast-GEM: Glycerophospholipid metabolism (part 2 of 4)
Organism: Saccharomyces cerevisiae S288C
471 reactions and 32 genes.

reaction | equation | compartment | EC | gene rule | PMID
r_2668: MLCL (2-18:1, 3-16:0, 4-16:1):PC (1-16:0, 2-16:1) acyltransferase, mitochondrial membrane | monolysocardiolipin (2-18:1, 3-16:0, 4-16:1) + phosphatidylcholine (1-16:0, 2-16:1) <=> cardiolipin (1-16:1, 2-18:1, 3-16:0, 4-16:1) + 1-acylglycerophosphocholine (16:0) | mitochondrial membrane | 2.3.1.23 | TAZ1 | 22345606
r_2670: MLCL (2-18:1, 3-16:0, 4-16:1):PC (1-18:0, 2-16:1) acyltransferase, mitochondrial membrane | monolysocardiolipin (2-18:1, 3-16:0, 4-16:1) + phosphatidylcholine (1-18:0, 2-16:1) <=> cardiolipin (1-16:1, 2-18:1, 3-16:0, 4-16:1) + 1-acylglycerophosphocholine (18:0) | mitochondrial membrane | 2.3.1.23 | TAZ1 | 22345606
r_2674: MLCL (2-18:1, 3-16:0, 4-16:1):PC (1-18:0, 2-18:1) acyltransferase, mitochondrial membrane | monolysocardiolipin (2-18:1, 3-16:0, 4-16:1) + phosphatidylcholine (1-18:0, 2-18:1) <=> 1-acylglycerophosphocholine (18:0) + cardiolipin (1-18:1, 2-18:1, 3-16:0, 4-16:1) | mitochondrial membrane | 2.3.1.23 | TAZ1 | 22345606
r_2682: MLCL (2-18:1, 3-16:1, 4-16:1):PC (1-18:0, 2-18:1) acyltransferase, mitochondrial membrane | monolysocardiolipin (2-18:1, 3-16:1, 4-16:1) + phosphatidylcholine (1-18:0, 2-18:1) <=> 1-acylglycerophosphocholine (18:0) + cardiolipin (1-18:1, 2-18:1, 3-16:1, 4-16:1) | mitochondrial membrane | 2.3.1.23 | TAZ1 | 22345606
r_2686: MLCL (2-18:1, 3-18:0, 4-16:1):PC (1-18:0, 2-16:1) acyltransferase, mitochondrial membrane | monolysocardiolipin (2-18:1, 3-18:0, 4-16:1) + phosphatidylcholine (1-18:0, 2-16:1) <=> cardiolipin (1-16:1, 2-18:1, 3-18:0, 4-16:1) + 1-acylglycerophosphocholine (18:0) | mitochondrial membrane | 2.3.1.23 | TAZ1 | 22345606
r_2618: CL (1-16:1, 2-18:1, 3-18:0, 4-16:1) phospholipase (3-position), mitochondrial membrane | H2O + cardiolipin (1-16:1, 2-18:1, 3-18:0, 4-16:1) => H+ + stearate + monolysocardiolipin (1-16:1, 2-18:1, 4-16:1) | mitochondrial membrane | 3.5.1.- | CLD1 | 22345606
r_2800: MLCL (1-16:1, 2-18:1, 4-16:1):PC (1-16:0, 2-18:1) acyltransferase, mitochondrial membrane | monolysocardiolipin (1-16:1, 2-18:1, 4-16:1) + phosphatidylcholine (1-16:0, 2-18:1) <=> cardiolipin (1-16:1, 2-18:1, 3-18:1, 4-16:1) + 1-acylglycerophosphocholine (16:0) | mitochondrial membrane | 2.3.1.23 | TAZ1 | 22345606
r_2692: MLCL (2-18:1, 3-18:1, 4-16:1):PC (1-16:0, 2-16:1) acyltransferase, mitochondrial membrane | monolysocardiolipin (2-18:1, 3-18:1, 4-16:1) + phosphatidylcholine (1-16:0, 2-16:1) <=> cardiolipin (1-16:1, 2-18:1, 3-18:1, 4-16:1) + 1-acylglycerophosphocholine (16:0) | mitochondrial membrane | 2.3.1.23 | TAZ1 | 22345606
r_2693: MLCL (2-18:1, 3-18:1, 4-16:1):PC (1-16:1, 2-16:1) acyltransferase, mitochondrial membrane | monolysocardiolipin (2-18:1, 3-18:1, 4-16:1) + phosphatidylcholine (1-16:1, 2-16:1) <=> cardiolipin (1-16:1, 2-18:1, 3-18:1, 4-16:1) + 1-acylglycerophosphocholine (16:1) | mitochondrial membrane | 2.3.1.23 | TAZ1 | 22345606
r_2694: MLCL (2-18:1, 3-18:1, 4-16:1):PC (1-18:0, 2-16:1) acyltransferase, mitochondrial membrane | monolysocardiolipin (2-18:1, 3-18:1, 4-16:1) + phosphatidylcholine (1-18:0, 2-16:1) <=> cardiolipin (1-16:1, 2-18:1, 3-18:1, 4-16:1) + 1-acylglycerophosphocholine (18:0) | mitochondrial membrane | 2.3.1.23 | TAZ1 | 22345606
r_2695: MLCL (2-18:1, 3-18:1, 4-16:1):PC (1-18:1, 2-16:1) acyltransferase, mitochondrial membrane | monolysocardiolipin (2-18:1, 3-18:1, 4-16:1) + phosphatidylcholine (1-18:1, 2-16:1) <=> cardiolipin (1-16:1, 2-18:1, 3-18:1, 4-16:1) + 1-acylglycerophosphocholine (18:1) | mitochondrial membrane | 2.3.1.23 | TAZ1 | 22345606
r_2801: MLCL (1-16:1, 2-18:1, 4-16:1):PC (1-16:1, 2-18:1) acyltransferase, mitochondrial membrane | monolysocardiolipin (1-16:1, 2-18:1, 4-16:1) + phosphatidylcholine (1-16:1, 2-18:1) <=> cardiolipin (1-16:1, 2-18:1, 3-18:1, 4-16:1) + 1-acylglycerophosphocholine (16:1) | mitochondrial membrane | 2.3.1.23 | TAZ1 | 22345606
r_2802: MLCL (1-16:1, 2-18:1, 4-16:1):PC (1-18:0, 2-18:1) acyltransferase, mitochondrial membrane | monolysocardiolipin (1-16:1, 2-18:1, 4-16:1) + phosphatidylcholine (1-18:0, 2-18:1) <=> cardiolipin (1-16:1, 2-18:1, 3-18:1, 4-16:1) + 1-acylglycerophosphocholine (18:0) | mitochondrial membrane | 2.3.1.23 | TAZ1 | 22345606
r_2803: MLCL (1-16:1, 2-18:1, 4-16:1):PC (1-18:1, 2-18:1) acyltransferase, mitochondrial membrane | monolysocardiolipin (1-16:1, 2-18:1, 4-16:1) + phosphatidylcholine (1-18:1, 2-18:1) <=> cardiolipin (1-16:1, 2-18:1, 3-18:1, 4-16:1) + 1-acylglycerophosphocholine (18:1) | mitochondrial membrane | 2.3.1.23 | TAZ1 | 22345606
r_2675: MLCL (2-18:1, 3-16:0, 4-16:1):PC (1-18:1, 2-18:1) acyltransferase, mitochondrial membrane | monolysocardiolipin (2-18:1, 3-16:0, 4-16:1) + phosphatidylcholine (1-18:1, 2-18:1) <=> 1-acylglycerophosphocholine (18:1) + cardiolipin (1-18:1, 2-18:1, 3-16:0, 4-16:1) | mitochondrial membrane | 2.3.1.23 | TAZ1 | 22345606
r_2683: MLCL (2-18:1, 3-16:1, 4-16:1):PC (1-18:1, 2-18:1) acyltransferase, mitochondrial membrane | monolysocardiolipin (2-18:1, 3-16:1, 4-16:1) + phosphatidylcholine (1-18:1, 2-18:1) <=> 1-acylglycerophosphocholine (18:1) + cardiolipin (1-18:1, 2-18:1, 3-16:1, 4-16:1) | mitochondrial membrane | 2.3.1.23 | TAZ1 | 22345606
r_2687: MLCL (2-18:1, 3-18:0, 4-16:1):PC (1-18:1, 2-16:1) acyltransferase, mitochondrial membrane | monolysocardiolipin (2-18:1, 3-18:0, 4-16:1) + phosphatidylcholine (1-18:1, 2-16:1) <=> cardiolipin (1-16:1, 2-18:1, 3-18:0, 4-16:1) + 1-acylglycerophosphocholine (18:1) | mitochondrial membrane | 2.3.1.23 | TAZ1 | 22345606
r_2684: MLCL (2-18:1, 3-18:0, 4-16:1):PC (1-16:0, 2-16:1) acyltransferase, mitochondrial membrane | monolysocardiolipin (2-18:1, 3-18:0, 4-16:1) + phosphatidylcholine (1-16:0, 2-16:1) <=> cardiolipin (1-16:1, 2-18:1, 3-18:0, 4-16:1) + 1-acylglycerophosphocholine (16:0) | mitochondrial membrane | 2.3.1.23 | TAZ1 | 22345606
r_2685: MLCL (2-18:1, 3-18:0, 4-16:1):PC (1-16:1, 2-16:1) acyltransferase, mitochondrial membrane | monolysocardiolipin (2-18:1, 3-18:0, 4-16:1) + phosphatidylcholine (1-16:1, 2-16:1) <=> cardiolipin (1-16:1, 2-18:1, 3-18:0, 4-16:1) + 1-acylglycerophosphocholine (16:1) | mitochondrial membrane | 2.3.1.23 | TAZ1 | 22345606
r_2673: MLCL (2-18:1, 3-16:0, 4-16:1):PC (1-16:1, 2-18:1) acyltransferase, mitochondrial membrane | monolysocardiolipin (2-18:1, 3-16:0, 4-16:1) + phosphatidylcholine (1-16:1, 2-18:1) <=> 1-acylglycerophosphocholine (16:1) + cardiolipin (1-18:1, 2-18:1, 3-16:0, 4-16:1) | mitochondrial membrane | 2.3.1.23 | TAZ1 | 22345606
r_2681: MLCL (2-18:1, 3-16:1, 4-16:1):PC (1-16:1, 2-18:1) acyltransferase, mitochondrial membrane | monolysocardiolipin (2-18:1, 3-16:1, 4-16:1) + phosphatidylcholine (1-16:1, 2-18:1) <=> 1-acylglycerophosphocholine (16:1) + cardiolipin (1-18:1, 2-18:1, 3-16:1, 4-16:1) | mitochondrial membrane | 2.3.1.23 | TAZ1 | 22345606
r_2689: MLCL (2-18:1, 3-18:0, 4-16:1):PC (1-16:1, 2-18:1) acyltransferase, mitochondrial membrane | monolysocardiolipin (2-18:1, 3-18:0, 4-16:1) + phosphatidylcholine (1-16:1, 2-18:1) <=> 1-acylglycerophosphocholine (16:1) + cardiolipin (1-18:1, 2-18:1, 3-18:0, 4-16:1) | mitochondrial membrane | 2.3.1.23 | TAZ1 | 22345606
r_2697: MLCL (2-18:1, 3-18:1, 4-16:1):PC (1-16:1, 2-18:1) acyltransferase, mitochondrial membrane | monolysocardiolipin (2-18:1, 3-18:1, 4-16:1) + phosphatidylcholine (1-16:1, 2-18:1) <=> 1-acylglycerophosphocholine (16:1) + cardiolipin (1-18:1, 2-18:1, 3-18:1, 4-16:1) | mitochondrial membrane | 2.3.1.23 | TAZ1 | 22345606
r_2701: MLCL (2-18:1, 3-16:0, 4-18:1):PC (1-16:1, 2-16:1) acyltransferase, mitochondrial membrane | monolysocardiolipin (2-18:1, 3-16:0, 4-18:1) + phosphatidylcholine (1-16:1, 2-16:1) <=> cardiolipin (1-16:1, 2-18:1, 3-16:0, 4-18:1) + 1-acylglycerophosphocholine (16:1) | mitochondrial membrane | 2.3.1.23 | TAZ1 | 22345606
r_2619: CL (1-16:1, 2-18:1, 3-16:0, 4-18:1) phospholipase (3-position), mitochondrial membrane | H2O + cardiolipin (1-16:1, 2-18:1, 3-16:0, 4-18:1) => H+ + palmitate + monolysocardiolipin (1-16:1, 2-18:1, 4-18:1) | mitochondrial membrane | 3.5.1.- | CLD1 | 22345606
r_2804: MLCL (1-16:1, 2-18:1, 4-18:1):PC (1-16:0, 2-16:1) acyltransferase, mitochondrial membrane | monolysocardiolipin (1-16:1, 2-18:1, 4-18:1) + phosphatidylcholine (1-16:0, 2-16:1) <=> cardiolipin (1-16:1, 2-18:1, 3-16:1, 4-18:1) + 1-acylglycerophosphocholine (16:0) | mitochondrial membrane | 2.3.1.23 | TAZ1 | 22345606
r_2708: MLCL (2-18:1, 3-16:1, 4-18:1):PC (1-16:0, 2-16:1) acyltransferase, mitochondrial membrane | monolysocardiolipin (2-18:1, 3-16:1, 4-18:1) + phosphatidylcholine (1-16:0, 2-16:1) <=> cardiolipin (1-16:1, 2-18:1, 3-16:1, 4-18:1) + 1-acylglycerophosphocholine (16:0) | mitochondrial membrane | 2.3.1.23 | TAZ1 | 22345606
r_2709: MLCL (2-18:1, 3-16:1, 4-18:1):PC (1-16:1, 2-16:1) acyltransferase, mitochondrial membrane | monolysocardiolipin (2-18:1, 3-16:1, 4-18:1) + phosphatidylcholine (1-16:1, 2-16:1) <=> cardiolipin (1-16:1, 2-18:1, 3-16:1, 4-18:1) + 1-acylglycerophosphocholine (16:1) | mitochondrial membrane | 2.3.1.23 | TAZ1 | 22345606
r_2710: MLCL (2-18:1, 3-16:1, 4-18:1):PC (1-18:0, 2-16:1) acyltransferase, mitochondrial membrane | monolysocardiolipin (2-18:1, 3-16:1, 4-18:1) + phosphatidylcholine (1-18:0, 2-16:1) <=> cardiolipin (1-16:1, 2-18:1, 3-16:1, 4-18:1) + 1-acylglycerophosphocholine (18:0) | mitochondrial membrane | 2.3.1.23 | TAZ1 | 22345606
r_2711: MLCL (2-18:1, 3-16:1, 4-18:1):PC (1-18:1, 2-16:1) acyltransferase, mitochondrial membrane | monolysocardiolipin (2-18:1, 3-16:1, 4-18:1) + phosphatidylcholine (1-18:1, 2-16:1) <=> cardiolipin (1-16:1, 2-18:1, 3-16:1, 4-18:1) + 1-acylglycerophosphocholine (18:1) | mitochondrial membrane | 2.3.1.23 | TAZ1 | 22345606
r_2805: MLCL (1-16:1, 2-18:1, 4-18:1):PC (1-16:1, 2-16:1) acyltransferase, mitochondrial membrane | monolysocardiolipin (1-16:1, 2-18:1, 4-18:1) + phosphatidylcholine (1-16:1, 2-16:1) <=> cardiolipin (1-16:1, 2-18:1, 3-16:1, 4-18:1) + 1-acylglycerophosphocholine (16:1) | mitochondrial membrane | 2.3.1.23 | TAZ1 | 22345606
r_2806: MLCL (1-16:1, 2-18:1, 4-18:1):PC (1-18:0, 2-16:1) acyltransferase, mitochondrial membrane | monolysocardiolipin (1-16:1, 2-18:1, 4-18:1) + phosphatidylcholine (1-18:0, 2-16:1) <=> cardiolipin (1-16:1, 2-18:1, 3-16:1, 4-18:1) + 1-acylglycerophosphocholine (18:0) | mitochondrial membrane | 2.3.1.23 | TAZ1 | 22345606
r_2807: MLCL (1-16:1, 2-18:1, 4-18:1):PC (1-18:1, 2-16:1) acyltransferase, mitochondrial membrane | monolysocardiolipin (1-16:1, 2-18:1, 4-18:1) + phosphatidylcholine (1-18:1, 2-16:1) <=> cardiolipin (1-16:1, 2-18:1, 3-16:1, 4-18:1) + 1-acylglycerophosphocholine (18:1) | mitochondrial membrane | 2.3.1.23 | TAZ1 | 22345606
r_2691: MLCL (2-18:1, 3-18:0, 4-16:1):PC (1-18:1, 2-18:1) acyltransferase, mitochondrial membrane | monolysocardiolipin (2-18:1, 3-18:0, 4-16:1) + phosphatidylcholine (1-18:1, 2-18:1) <=> 1-acylglycerophosphocholine (18:1) + cardiolipin (1-18:1, 2-18:1, 3-18:0, 4-16:1) | mitochondrial membrane | 2.3.1.23 | TAZ1 | 22345606
r_2699: MLCL (2-18:1, 3-18:1, 4-16:1):PC (1-18:1, 2-18:1) acyltransferase, mitochondrial membrane | monolysocardiolipin (2-18:1, 3-18:1, 4-16:1) + phosphatidylcholine (1-18:1, 2-18:1) <=> 1-acylglycerophosphocholine (18:1) + cardiolipin (1-18:1, 2-18:1, 3-18:1, 4-16:1) | mitochondrial membrane | 2.3.1.23 | TAZ1 | 22345606
r_2703: MLCL (2-18:1, 3-16:0, 4-18:1):PC (1-18:1, 2-16:1) acyltransferase, mitochondrial membrane | monolysocardiolipin (2-18:1, 3-16:0, 4-18:1) + phosphatidylcholine (1-18:1, 2-16:1) <=> cardiolipin (1-16:1, 2-18:1, 3-16:0, 4-18:1) + 1-acylglycerophosphocholine (18:1) | mitochondrial membrane | 2.3.1.23 | TAZ1 | 22345606
r_2700: MLCL (2-18:1, 3-16:0, 4-18:1):PC (1-16:0, 2-16:1) acyltransferase, mitochondrial membrane | monolysocardiolipin (2-18:1, 3-16:0, 4-18:1) + phosphatidylcholine (1-16:0, 2-16:1) <=> cardiolipin (1-16:1, 2-18:1, 3-16:0, 4-18:1) + 1-acylglycerophosphocholine (16:0) | mitochondrial membrane | 2.3.1.23 | TAZ1 | 22345606
r_2702: MLCL (2-18:1, 3-16:0, 4-18:1):PC (1-18:0, 2-16:1) acyltransferase, mitochondrial membrane | monolysocardiolipin (2-18:1, 3-16:0, 4-18:1) + phosphatidylcholine (1-18:0, 2-16:1) <=> cardiolipin (1-16:1, 2-18:1, 3-16:0, 4-18:1) + 1-acylglycerophosphocholine (18:0) | mitochondrial membrane | 2.3.1.23 | TAZ1 | 22345606
r_2690: MLCL (2-18:1, 3-18:0, 4-16:1):PC (1-18:0, 2-18:1) acyltransferase, mitochondrial membrane | monolysocardiolipin (2-18:1, 3-18:0, 4-16:1) + phosphatidylcholine (1-18:0, 2-18:1) <=> 1-acylglycerophosphocholine (18:0) + cardiolipin (1-18:1, 2-18:1, 3-18:0, 4-16:1) | mitochondrial membrane | 2.3.1.23 | TAZ1 | 22345606
r_2698: MLCL (2-18:1, 3-18:1, 4-16:1):PC (1-18:0, 2-18:1) acyltransferase, mitochondrial membrane | monolysocardiolipin (2-18:1, 3-18:1, 4-16:1) + phosphatidylcholine (1-18:0, 2-18:1) <=> 1-acylglycerophosphocholine (18:0) + cardiolipin (1-18:1, 2-18:1, 3-18:1, 4-16:1) | mitochondrial membrane | 2.3.1.23 | TAZ1 | 22345606
r_2706: MLCL (2-18:1, 3-16:0, 4-18:1):PC (1-18:0, 2-18:1) acyltransferase, mitochondrial membrane | monolysocardiolipin (2-18:1, 3-16:0, 4-18:1) + phosphatidylcholine (1-18:0, 2-18:1) <=> 1-acylglycerophosphocholine (18:0) + cardiolipin (1-18:1, 2-18:1, 3-16:0, 4-18:1) | mitochondrial membrane | 2.3.1.23 | TAZ1 | 22345606
r_2714: MLCL (2-18:1, 3-16:1, 4-18:1):PC (1-18:0, 2-18:1) acyltransferase, mitochondrial membrane | monolysocardiolipin (2-18:1, 3-16:1, 4-18:1) + phosphatidylcholine (1-18:0, 2-18:1) <=> 1-acylglycerophosphocholine (18:0) + cardiolipin (1-18:1, 2-18:1, 3-16:1, 4-18:1) | mitochondrial membrane | 2.3.1.23 | TAZ1 | 22345606
r_2718: MLCL (1-16:0, 2-16:1, 4-16:1):PC (1-18:0, 2-16:1) acyltransferase, mitochondrial membrane | monolysocardiolipin (1-16:0, 2-16:1, 4-16:1) + phosphatidylcholine (1-18:0, 2-16:1) <=> cardiolipin (1-16:0, 2-16:1, 3-16:1, 4-16:1) + 1-acylglycerophosphocholine (18:0) | mitochondrial membrane | 2.3.1.23 | TAZ1 | 22345606
r_2585: CL (1-16:0, 2-16:1, 3-16:1, 4-16:1) phospholipase (1-position), mitochondrial membrane | H2O + cardiolipin (1-16:0, 2-16:1, 3-16:1, 4-16:1) => H+ + palmitate + monolysocardiolipin (2-16:1, 3-16:1, 4-16:1) | mitochondrial membrane | 3.5.1.- | CLD1 | 22345606
r_2716: MLCL (1-16:0, 2-16:1, 4-16:1):PC (1-16:0, 2-16:1) acyltransferase, mitochondrial membrane | monolysocardiolipin (1-16:0, 2-16:1, 4-16:1) + phosphatidylcholine (1-16:0, 2-16:1) <=> cardiolipin (1-16:0, 2-16:1, 3-16:1, 4-16:1) + 1-acylglycerophosphocholine (16:0) | mitochondrial membrane | 2.3.1.23 | TAZ1 | 22345606
r_2717: MLCL (1-16:0, 2-16:1, 4-16:1):PC (1-16:1, 2-16:1) acyltransferase, mitochondrial membrane | monolysocardiolipin (1-16:0, 2-16:1, 4-16:1) + phosphatidylcholine (1-16:1, 2-16:1) <=> cardiolipin (1-16:0, 2-16:1, 3-16:1, 4-16:1) + 1-acylglycerophosphocholine (16:1) | mitochondrial membrane | 2.3.1.23 | TAZ1 | 22345606
r_2719: MLCL (1-16:0, 2-16:1, 4-16:1):PC (1-18:1, 2-16:1) acyltransferase, mitochondrial membrane | monolysocardiolipin (1-16:0, 2-16:1, 4-16:1) + phosphatidylcholine (1-18:1, 2-16:1) <=> cardiolipin (1-16:0, 2-16:1, 3-16:1, 4-16:1) + 1-acylglycerophosphocholine (18:1) | mitochondrial membrane | 2.3.1.23 | TAZ1 | 22345606
r_2707: MLCL (2-18:1, 3-16:0, 4-18:1):PC (1-18:1, 2-18:1) acyltransferase, mitochondrial membrane | monolysocardiolipin (2-18:1, 3-16:0, 4-18:1) + phosphatidylcholine (1-18:1, 2-18:1) <=> 1-acylglycerophosphocholine (18:1) + cardiolipin (1-18:1, 2-18:1, 3-16:0, 4-18:1) | mitochondrial membrane | 2.3.1.23 | TAZ1 | 22345606
r_2715: MLCL (2-18:1, 3-16:1, 4-18:1):PC (1-18:1, 2-18:1) acyltransferase, mitochondrial membrane | monolysocardiolipin (2-18:1, 3-16:1, 4-18:1) + phosphatidylcholine (1-18:1, 2-18:1) <=> 1-acylglycerophosphocholine (18:1) + cardiolipin (1-18:1, 2-18:1, 3-16:1, 4-18:1) | mitochondrial membrane | 2.3.1.23 | TAZ1 | 22345606
r_2723: MLCL (1-16:0, 2-16:1, 4-16:1):PC (1-18:1, 2-18:1) acyltransferase, mitochondrial membrane | monolysocardiolipin (1-16:0, 2-16:1, 4-16:1) + phosphatidylcholine (1-18:1, 2-18:1) <=> cardiolipin (1-16:0, 2-16:1, 3-18:1, 4-16:1) + 1-acylglycerophosphocholine (18:1) | mitochondrial membrane | 2.3.1.23 | TAZ1 | 22345606
r_2587: CL (1-16:0, 2-16:1, 3-18:1, 4-16:1) phospholipase (1-position), mitochondrial membrane | H2O + cardiolipin (1-16:0, 2-16:1, 3-18:1, 4-16:1) => H+ + palmitate + monolysocardiolipin (2-16:1, 3-18:1, 4-16:1) | mitochondrial membrane | 3.5.1.- | CLD1 | 22345606
r_2720: MLCL (1-16:0, 2-16:1, 4-16:1):PC (1-16:0, 2-18:1) acyltransferase, mitochondrial membrane | monolysocardiolipin (1-16:0, 2-16:1, 4-16:1) + phosphatidylcholine (1-16:0, 2-18:1) <=> cardiolipin (1-16:0, 2-16:1, 3-18:1, 4-16:1) + 1-acylglycerophosphocholine (16:0) | mitochondrial membrane | 2.3.1.23 | TAZ1 | 22345606
r_2721: MLCL (1-16:0, 2-16:1, 4-16:1):PC (1-16:1, 2-18:1) acyltransferase, mitochondrial membrane | monolysocardiolipin (1-16:0, 2-16:1, 4-16:1) + phosphatidylcholine (1-16:1, 2-18:1) <=> cardiolipin (1-16:0, 2-16:1, 3-18:1, 4-16:1) + 1-acylglycerophosphocholine (16:1) | mitochondrial membrane | 2.3.1.23 | TAZ1 | 22345606
r_2722: MLCL (1-16:0, 2-16:1, 4-16:1):PC (1-18:0, 2-18:1) acyltransferase, mitochondrial membrane | monolysocardiolipin (1-16:0, 2-16:1, 4-16:1) + phosphatidylcholine (1-18:0, 2-18:1) <=> cardiolipin (1-16:0, 2-16:1, 3-18:1, 4-16:1) + 1-acylglycerophosphocholine (18:0) | mitochondrial membrane | 2.3.1.23 | TAZ1 | 22345606
r_2726: MLCL (1-16:0, 2-16:1, 4-18:1):PC (1-18:0, 2-16:1) acyltransferase, mitochondrial membrane | monolysocardiolipin (1-16:0, 2-16:1, 4-18:1) + phosphatidylcholine (1-18:0, 2-16:1) <=> cardiolipin (1-16:0, 2-16:1, 3-16:1, 4-18:1) + 1-acylglycerophosphocholine (18:0) | mitochondrial membrane | 2.3.1.23 | TAZ1 | 22345606
r_2589: CL (1-16:0, 2-16:1, 3-16:1, 4-18:1) phospholipase (1-position), mitochondrial membrane | H2O + cardiolipin (1-16:0, 2-16:1, 3-16:1, 4-18:1) => H+ + palmitate + monolysocardiolipin (2-16:1, 3-16:1, 4-18:1) | mitochondrial membrane | 3.5.1.- | CLD1 | 22345606
r_2724: MLCL (1-16:0, 2-16:1, 4-18:1):PC (1-16:0, 2-16:1) acyltransferase, mitochondrial membrane | monolysocardiolipin (1-16:0, 2-16:1, 4-18:1) + phosphatidylcholine (1-16:0, 2-16:1) <=> cardiolipin (1-16:0, 2-16:1, 3-16:1, 4-18:1) + 1-acylglycerophosphocholine (16:0) | mitochondrial membrane | 2.3.1.23 | TAZ1 | 22345606
r_2725: MLCL (1-16:0, 2-16:1, 4-18:1):PC (1-16:1, 2-16:1) acyltransferase, mitochondrial membrane | monolysocardiolipin (1-16:0, 2-16:1, 4-18:1) + phosphatidylcholine (1-16:1, 2-16:1) <=> cardiolipin (1-16:0, 2-16:1, 3-16:1, 4-18:1) + 1-acylglycerophosphocholine (16:1) | mitochondrial membrane | 2.3.1.23 | TAZ1 | 22345606
r_2727: MLCL (1-16:0, 2-16:1, 4-18:1):PC (1-18:1, 2-16:1) acyltransferase, mitochondrial membrane | monolysocardiolipin (1-16:0, 2-16:1, 4-18:1) + phosphatidylcholine (1-18:1, 2-16:1) <=> cardiolipin (1-16:0, 2-16:1, 3-16:1, 4-18:1) + 1-acylglycerophosphocholine (18:1) | mitochondrial membrane | 2.3.1.23 | TAZ1 | 22345606
r_2731: MLCL (1-16:0, 2-16:1, 4-18:1):PC (1-18:1, 2-18:1) acyltransferase, mitochondrial membrane | monolysocardiolipin (1-16:0, 2-16:1, 4-18:1) + phosphatidylcholine (1-18:1, 2-18:1) <=> 1-acylglycerophosphocholine (18:1) + cardiolipin (1-16:0, 2-16:1, 3-18:1, 4-18:1) | mitochondrial membrane | 2.3.1.23 | TAZ1 | 22345606
r_2747: MLCL (1-16:1, 2-16:1, 4-18:1):PC (1-18:1, 2-18:1) acyltransferase, mitochondrial membrane | monolysocardiolipin (1-16:1, 2-16:1, 4-18:1) + phosphatidylcholine (1-18:1, 2-18:1) <=> 1-acylglycerophosphocholine (18:1) + cardiolipin (1-16:1, 2-16:1, 3-18:1, 4-18:1) | mitochondrial membrane | 2.3.1.23 | TAZ1 | 22345606
r_2751: MLCL (1-18:0, 2-16:1, 4-16:1):PC (1-18:1, 2-16:1) acyltransferase, mitochondrial membrane | monolysocardiolipin (1-18:0, 2-16:1, 4-16:1) + phosphatidylcholine (1-18:1, 2-16:1) <=> cardiolipin (1-18:0, 2-16:1, 3-16:1, 4-16:1) + 1-acylglycerophosphocholine (18:1) | mitochondrial membrane | 2.3.1.23 | TAZ1 | 22345606
r_2591: CL (1-18:0, 2-16:1, 3-16:1, 4-16:1) phospholipase (1-position), mitochondrial membrane | H2O + cardiolipin (1-18:0, 2-16:1, 3-16:1, 4-16:1) => H+ + monolysocardiolipin (2-16:1, 3-16:1, 4-16:1) + stearate | mitochondrial membrane | 3.5.1.- | CLD1 | 22345606
r_2748: MLCL (1-18:0, 2-16:1, 4-16:1):PC (1-16:0, 2-16:1) acyltransferase, mitochondrial membrane | monolysocardiolipin (1-18:0, 2-16:1, 4-16:1) + phosphatidylcholine (1-16:0, 2-16:1) <=> cardiolipin (1-18:0, 2-16:1, 3-16:1, 4-16:1) + 1-acylglycerophosphocholine (16:0) | mitochondrial membrane | 2.3.1.23 | TAZ1 | 22345606
r_2749: MLCL (1-18:0, 2-16:1, 4-16:1):PC (1-16:1, 2-16:1) acyltransferase, mitochondrial membrane | monolysocardiolipin (1-18:0, 2-16:1, 4-16:1) + phosphatidylcholine (1-16:1, 2-16:1) <=> cardiolipin (1-18:0, 2-16:1, 3-16:1, 4-16:1) + 1-acylglycerophosphocholine (16:1) | mitochondrial membrane | 2.3.1.23 | TAZ1 | 22345606
r_2750: MLCL (1-18:0, 2-16:1, 4-16:1):PC (1-18:0, 2-16:1) acyltransferase, mitochondrial membrane | monolysocardiolipin (1-18:0, 2-16:1, 4-16:1) + phosphatidylcholine (1-18:0, 2-16:1) <=> cardiolipin (1-18:0, 2-16:1, 3-16:1, 4-16:1) + 1-acylglycerophosphocholine (18:0) | mitochondrial membrane | 2.3.1.23 | TAZ1 | 22345606
r_2730: MLCL (1-16:0, 2-16:1, 4-18:1):PC (1-18:0, 2-18:1) acyltransferase, mitochondrial membrane | monolysocardiolipin (1-16:0, 2-16:1, 4-18:1) + phosphatidylcholine (1-18:0, 2-18:1) <=> 1-acylglycerophosphocholine (18:0) + cardiolipin (1-16:0, 2-16:1, 3-18:1, 4-18:1) | mitochondrial membrane | 2.3.1.23 | TAZ1 | 22345606
r_2746: MLCL (1-16:1, 2-16:1, 4-18:1):PC (1-18:0, 2-18:1) acyltransferase, mitochondrial membrane | monolysocardiolipin (1-16:1, 2-16:1, 4-18:1) + phosphatidylcholine (1-18:0, 2-18:1) <=> 1-acylglycerophosphocholine (18:0) + cardiolipin (1-16:1, 2-16:1, 3-18:1, 4-18:1) | mitochondrial membrane | 2.3.1.23 | TAZ1 | 22345606
r_2754: MLCL (1-18:0, 2-16:1, 4-16:1):PC (1-18:0, 2-18:1) acyltransferase, mitochondrial membrane | monolysocardiolipin (1-18:0, 2-16:1, 4-16:1) + phosphatidylcholine (1-18:0, 2-18:1) <=> cardiolipin (1-18:0, 2-16:1, 3-18:1, 4-16:1) + 1-acylglycerophosphocholine (18:0) | mitochondrial membrane | 2.3.1.23 | TAZ1 | 22345606
r_2593: CL (1-18:0, 2-16:1, 3-18:1, 4-16:1) phospholipase (1-position), mitochondrial membrane | H2O + cardiolipin (1-18:0, 2-16:1, 3-18:1, 4-16:1) => H+ + monolysocardiolipin (2-16:1, 3-18:1, 4-16:1) + stearate | mitochondrial membrane | 3.5.1.- | CLD1 | 22345606
r_2752: MLCL (1-18:0, 2-16:1, 4-16:1):PC (1-16:0, 2-18:1) acyltransferase, mitochondrial membrane | monolysocardiolipin (1-18:0, 2-16:1, 4-16:1) + phosphatidylcholine (1-16:0, 2-18:1) <=> cardiolipin (1-18:0, 2-16:1, 3-18:1, 4-16:1) + 1-acylglycerophosphocholine (16:0) | mitochondrial membrane | 2.3.1.23 | TAZ1 | 22345606
r_2753: MLCL (1-18:0, 2-16:1, 4-16:1):PC (1-16:1, 2-18:1) acyltransferase, mitochondrial membrane | monolysocardiolipin (1-18:0, 2-16:1, 4-16:1) + phosphatidylcholine (1-16:1, 2-18:1) <=> cardiolipin (1-18:0, 2-16:1, 3-18:1, 4-16:1) + 1-acylglycerophosphocholine (16:1) | mitochondrial membrane | 2.3.1.23 | TAZ1 | 22345606
r_2755: MLCL (1-18:0, 2-16:1, 4-16:1):PC (1-18:1, 2-18:1) acyltransferase, mitochondrial membrane | monolysocardiolipin (1-18:0, 2-16:1, 4-16:1) + phosphatidylcholine (1-18:1, 2-18:1) <=> cardiolipin (1-18:0, 2-16:1, 3-18:1, 4-16:1) + 1-acylglycerophosphocholine (18:1) | mitochondrial membrane | 2.3.1.23 | TAZ1 | 22345606
r_2759: MLCL (1-18:0, 2-16:1, 4-18:1):PC (1-18:1, 2-16:1) acyltransferase, mitochondrial membrane | monolysocardiolipin (1-18:0, 2-16:1, 4-18:1) + phosphatidylcholine (1-18:1, 2-16:1) <=> cardiolipin (1-18:0, 2-16:1, 3-16:1, 4-18:1) + 1-acylglycerophosphocholine (18:1) | mitochondrial membrane | 2.3.1.23 | TAZ1 | 22345606
r_2595: CL (1-18:0, 2-16:1, 3-16:1, 4-18:1) phospholipase (1-position), mitochondrial membrane | H2O + cardiolipin (1-18:0, 2-16:1, 3-16:1, 4-18:1) => H+ + monolysocardiolipin (2-16:1, 3-16:1, 4-18:1) + stearate | mitochondrial membrane | 3.5.1.- | CLD1 | 22345606
r_2756: MLCL (1-18:0, 2-16:1, 4-18:1):PC (1-16:0, 2-16:1) acyltransferase, mitochondrial membrane | monolysocardiolipin (1-18:0, 2-16:1, 4-18:1) + phosphatidylcholine (1-16:0, 2-16:1) <=> cardiolipin (1-18:0, 2-16:1, 3-16:1, 4-18:1) + 1-acylglycerophosphocholine (16:0) | mitochondrial membrane | 2.3.1.23 | TAZ1 | 22345606
r_2757: MLCL (1-18:0, 2-16:1, 4-18:1):PC (1-16:1, 2-16:1) acyltransferase, mitochondrial membrane | monolysocardiolipin (1-18:0, 2-16:1, 4-18:1) + phosphatidylcholine (1-16:1, 2-16:1) <=> cardiolipin (1-18:0, 2-16:1, 3-16:1, 4-18:1) + 1-acylglycerophosphocholine (16:1) | mitochondrial membrane | 2.3.1.23 | TAZ1 | 22345606
r_2758: MLCL (1-18:0, 2-16:1, 4-18:1):PC (1-18:0, 2-16:1) acyltransferase, mitochondrial membrane | monolysocardiolipin (1-18:0, 2-16:1, 4-18:1) + phosphatidylcholine (1-18:0, 2-16:1) <=> cardiolipin (1-18:0, 2-16:1, 3-16:1, 4-18:1) + 1-acylglycerophosphocholine (18:0) | mitochondrial membrane | 2.3.1.23 | TAZ1 | 22345606
r_2762: MLCL (1-18:0, 2-16:1, 4-18:1):PC (1-18:0, 2-18:1) acyltransferase, mitochondrial membrane | monolysocardiolipin (1-18:0, 2-16:1, 4-18:1) + phosphatidylcholine (1-18:0, 2-18:1) <=> 1-acylglycerophosphocholine (18:0) + cardiolipin (1-18:0, 2-16:1, 3-18:1, 4-18:1) | mitochondrial membrane | 2.3.1.23 | TAZ1 | 22345606
r_2778: MLCL (1-18:1, 2-16:1, 4-18:1):PC (1-18:0, 2-18:1) acyltransferase, mitochondrial membrane | monolysocardiolipin (1-18:1, 2-16:1, 4-18:1) + phosphatidylcholine (1-18:0, 2-18:1) <=> 1-acylglycerophosphocholine (18:0) + cardiolipin (1-18:1, 2-16:1, 3-18:1, 4-18:1) | mitochondrial membrane | 2.3.1.23 | TAZ1 | 22345606
r_2782: MLCL (1-16:0, 2-18:1, 4-16:1):PC (1-18:0, 2-16:1) acyltransferase, mitochondrial membrane | monolysocardiolipin (1-16:0, 2-18:1, 4-16:1) + phosphatidylcholine (1-18:0, 2-16:1) <=> cardiolipin (1-16:0, 2-18:1, 3-16:1, 4-16:1) + 1-acylglycerophosphocholine (18:0) | mitochondrial membrane | 2.3.1.23 | TAZ1 | 22345606
r_2597: CL (1-16:0, 2-18:1, 3-16:1, 4-16:1) phospholipase (1-position), mitochondrial membrane | H2O + cardiolipin (1-16:0, 2-18:1, 3-16:1, 4-16:1) => H+ + palmitate + monolysocardiolipin (2-18:1, 3-16:1, 4-16:1) | mitochondrial membrane | 3.5.1.- | CLD1 | 22345606
r_2680: MLCL (2-18:1, 3-16:1, 4-16:1):PC (1-16:0, 2-18:1) acyltransferase, mitochondrial membrane | monolysocardiolipin (2-18:1, 3-16:1, 4-16:1) + phosphatidylcholine (1-16:0, 2-18:1) <=> 1-acylglycerophosphocholine (16:0) + cardiolipin (1-18:1, 2-18:1, 3-16:1, 4-16:1) | mitochondrial membrane | 2.3.1.23 | TAZ1 | 22345606
r_2672: MLCL (2-18:1, 3-16:0, 4-16:1):PC (1-16:0, 2-18:1) acyltransferase, mitochondrial membrane | monolysocardiolipin (2-18:1, 3-16:0, 4-16:1) + phosphatidylcholine (1-16:0, 2-18:1) <=> 1-acylglycerophosphocholine (16:0) + cardiolipin (1-18:1, 2-18:1, 3-16:0, 4-16:1) | mitochondrial membrane | 2.3.1.23 | TAZ1 | 22345606
r_2688: MLCL (2-18:1, 3-18:0, 4-16:1):PC (1-16:0, 2-18:1) acyltransferase, mitochondrial membrane | monolysocardiolipin (2-18:1, 3-18:0, 4-16:1) + phosphatidylcholine (1-16:0, 2-18:1) <=> 1-acylglycerophosphocholine (16:0) + cardiolipin (1-18:1, 2-18:1, 3-18:0, 4-16:1) | mitochondrial membrane | 2.3.1.23 | TAZ1 | 22345606
r_2696: MLCL (2-18:1, 3-18:1, 4-16:1):PC (1-16:0, 2-18:1) acyltransferase, mitochondrial membrane | monolysocardiolipin (2-18:1, 3-18:1, 4-16:1) + phosphatidylcholine (1-16:0, 2-18:1) <=> 1-acylglycerophosphocholine (16:0) + cardiolipin (1-18:1, 2-18:1, 3-18:1, 4-16:1) | mitochondrial membrane | 2.3.1.23 | TAZ1 | 22345606
r_2704: MLCL (2-18:1, 3-16:0, 4-18:1):PC (1-16:0, 2-18:1) acyltransferase, mitochondrial membrane | monolysocardiolipin (2-18:1, 3-16:0, 4-18:1) + phosphatidylcholine (1-16:0, 2-18:1) <=> 1-acylglycerophosphocholine (16:0) + cardiolipin (1-18:1, 2-18:1, 3-16:0, 4-18:1) | mitochondrial membrane | 2.3.1.23 | TAZ1 | 22345606
r_2712: MLCL (2-18:1, 3-16:1, 4-18:1):PC (1-16:0, 2-18:1) acyltransferase, mitochondrial membrane | monolysocardiolipin (2-18:1, 3-16:1, 4-18:1) + phosphatidylcholine (1-16:0, 2-18:1) <=> 1-acylglycerophosphocholine (16:0) + cardiolipin (1-18:1, 2-18:1, 3-16:1, 4-18:1) | mitochondrial membrane | 2.3.1.23 | TAZ1 | 22345606
r_2728: MLCL (1-16:0, 2-16:1, 4-18:1):PC (1-16:0, 2-18:1) acyltransferase, mitochondrial membrane | monolysocardiolipin (1-16:0, 2-16:1, 4-18:1) + phosphatidylcholine (1-16:0, 2-18:1) <=> 1-acylglycerophosphocholine (16:0) + cardiolipin (1-16:0, 2-16:1, 3-18:1, 4-18:1) | mitochondrial membrane | 2.3.1.23 | TAZ1 | 22345606
r_2744: MLCL (1-16:1, 2-16:1, 4-18:1):PC (1-16:0, 2-18:1) acyltransferase, mitochondrial membrane | monolysocardiolipin (1-16:1, 2-16:1, 4-18:1) + phosphatidylcholine (1-16:0, 2-18:1) <=> 1-acylglycerophosphocholine (16:0) + cardiolipin (1-16:1, 2-16:1, 3-18:1, 4-18:1) | mitochondrial membrane | 2.3.1.23 | TAZ1 | 22345606
r_2760: MLCL (1-18:0, 2-16:1, 4-18:1):PC (1-16:0, 2-18:1) acyltransferase, mitochondrial membrane | monolysocardiolipin (1-18:0, 2-16:1, 4-18:1) + phosphatidylcholine (1-16:0, 2-18:1) <=> 1-acylglycerophosphocholine (16:0) + cardiolipin (1-18:0, 2-16:1, 3-18:1, 4-18:1) | mitochondrial membrane | 2.3.1.23 | TAZ1 | 22345606
r_2776: MLCL (1-18:1, 2-16:1, 4-18:1):PC (1-16:0, 2-18:1) acyltransferase, mitochondrial membrane | monolysocardiolipin (1-18:1, 2-16:1, 4-18:1) + phosphatidylcholine (1-16:0, 2-18:1) <=> 1-acylglycerophosphocholine (16:0) + cardiolipin (1-18:1, 2-16:1, 3-18:1, 4-18:1) | mitochondrial membrane | 2.3.1.23 | TAZ1 | 22345606
r_2780: MLCL (1-16:0, 2-18:1, 4-16:1):PC (1-16:0, 2-16:1) acyltransferase, mitochondrial membrane | monolysocardiolipin (1-16:0, 2-18:1, 4-16:1) + phosphatidylcholine (1-16:0, 2-16:1) <=> cardiolipin (1-16:0, 2-18:1, 3-16:1, 4-16:1) + 1-acylglycerophosphocholine (16:0) | mitochondrial membrane | 2.3.1.23 | TAZ1 | 22345606
r_2781: MLCL (1-16:0, 2-18:1, 4-16:1):PC (1-16:1, 2-16:1) acyltransferase, mitochondrial membrane | monolysocardiolipin (1-16:0, 2-18:1, 4-16:1) + phosphatidylcholine (1-16:1, 2-16:1) <=> cardiolipin (1-16:0, 2-18:1, 3-16:1, 4-16:1) + 1-acylglycerophosphocholine (16:1) | mitochondrial membrane | 2.3.1.23 | TAZ1 | 22345606
r_2783: MLCL (1-16:0, 2-18:1, 4-16:1):PC (1-18:1, 2-16:1) acyltransferase, mitochondrial membrane | monolysocardiolipin (1-16:0, 2-18:1, 4-16:1) + phosphatidylcholine (1-18:1, 2-16:1) <=> cardiolipin (1-16:0, 2-18:1, 3-16:1, 4-16:1) + 1-acylglycerophosphocholine (18:1) | mitochondrial membrane | 2.3.1.23 | TAZ1 | 22345606
r_2763: MLCL (1-18:0, 2-16:1, 4-18:1):PC (1-18:1, 2-18:1) acyltransferase, mitochondrial membrane | monolysocardiolipin (1-18:0, 2-16:1, 4-18:1) + phosphatidylcholine (1-18:1, 2-18:1) <=> 1-acylglycerophosphocholine (18:1) + cardiolipin (1-18:0, 2-16:1, 3-18:1, 4-18:1) | mitochondrial membrane | 2.3.1.23 | TAZ1 | 22345606
r_2779: MLCL (1-18:1, 2-16:1, 4-18:1):PC (1-18:1, 2-18:1) acyltransferase, mitochondrial membrane | monolysocardiolipin (1-18:1, 2-16:1, 4-18:1) + phosphatidylcholine (1-18:1, 2-18:1) <=> 1-acylglycerophosphocholine (18:1) + cardiolipin (1-18:1, 2-16:1, 3-18:1, 4-18:1) | mitochondrial membrane | 2.3.1.23 | TAZ1 | 22345606
r_2787: MLCL (1-16:0, 2-18:1, 4-16:1):PC (1-18:1, 2-18:1) acyltransferase, mitochondrial membrane | monolysocardiolipin (1-16:0, 2-18:1, 4-16:1) + phosphatidylcholine (1-18:1, 2-18:1) <=> cardiolipin (1-16:0, 2-18:1, 3-18:1, 4-16:1) + 1-acylglycerophosphocholine (18:1) | mitochondrial membrane | 2.3.1.23 | TAZ1 | 22345606
r_2599: CL (1-16:0, 2-18:1, 3-18:1, 4-16:1) phospholipase (1-position), mitochondrial membrane | H2O + cardiolipin (1-16:0, 2-18:1, 3-18:1, 4-16:1) => H+ + palmitate + monolysocardiolipin (2-18:1, 3-18:1, 4-16:1) | mitochondrial membrane | 3.5.1.- | CLD1 | 22345606
r_2784: MLCL (1-16:0, 2-18:1, 4-16:1):PC (1-16:0, 2-18:1) acyltransferase, mitochondrial membrane | monolysocardiolipin (1-16:0, 2-18:1, 4-16:1) + phosphatidylcholine (1-16:0, 2-18:1) <=> cardiolipin (1-16:0, 2-18:1, 3-18:1, 4-16:1) + 1-acylglycerophosphocholine (16:0) | mitochondrial membrane | 2.3.1.23 | TAZ1 | 22345606
r_2785: MLCL (1-16:0, 2-18:1, 4-16:1):PC (1-16:1, 2-18:1) acyltransferase, mitochondrial membrane | monolysocardiolipin (1-16:0, 2-18:1, 4-16:1) + phosphatidylcholine (1-16:1, 2-18:1) <=> cardiolipin (1-16:0, 2-18:1, 3-18:1, 4-16:1) + 1-acylglycerophosphocholine (16:1) | mitochondrial membrane | 2.3.1.23 | TAZ1 | 22345606